# C1b-C1b:C8y+*-*+C8y:C6a-C6a; C8x-C8y:*-C1b:C8x+C8y-C8x+C8y; C8y-C8y:C1b+*-*+O1a:C8x+C8x-C8x+C8y
KEGG reaction class RC00193 (atom-type changes at the reaction centre, the different atoms and the matched atoms)

## Substrate-product pairs
Homogentisate / 4-Hydroxyphenylacetate

## Reactions
4-Hydroxyphenylacetate + Oxygen + NADH + H+ <=> Homogentisate + NAD+ + H2O (R02514)
4-Hydroxyphenylacetate + Oxygen + NADPH + H+ <=> Homogentisate + NADP+ + H2O (R02516)

## Pathways
Tyrosine metabolism (rn00350)
Microbial metabolism in diverse environments (rn01120)
